Pathway: pentose phosphate pathway
Organism: Borreliella afzelii (strain PKo) (Borrelia afzelii)

Class: Carbohydrate degradation

Sub-pathway: D-ribose 5-phosphate from D-ribulose 5-phosphate (non-oxidative stage)
Step 1 of 1: Ribose-5-phosphate isomerase A, gene rpiA (BAPKO_0701), UniProt Q0SMJ6, EC 5.3.1.6
  aldehydo-D-ribose 5-phosphate = D-ribulose 5-phosphate [RHEA:14657]
  Evidence for the pathway: by sequence model
